EC 2.7.11.26: tau-protein kinase (BRENDA) (part 9 of 9)

Protein in Drosophila melanogaster: sgg (P18431) [Adams 2000, Benos 2000, Bourouis 1990, Hughes 1993, Peifer 1994, Ruel 1993, Siegfried 1990, Siegfried 1992]; studied in [Chatterjee 2008, Fernius 2017]
Natural substrates and products in Drosophila melanogaster: possible role of the sgg protein in a signal transduction pathway necessary for intercellular communication at different stages of development [Bourouis 1990]; enzyme acts as a repressor of engrailed autoregulation [Siegfried 1992]; ATP + tau-protein -> ADP + O-phospho-tau-protein (phosphorylation at Ser-422) [Fernius 2017]
Substrates and products in Drosophila melanogaster: ATP + protein tau -> ADP + protein tau phosphate [Chatterjee 2008]
Cofactors in Drosophila melanogaster: ATP [Chatterjee 2008]
Function in Drosophila melanogaster: physiological function (the tau-kinases MARK1, TTBK1, TTBK2 reduce lifespan of Drosophila melanogaster, and the effects are increased by co expression with human tau-protein) [Fernius 2017]
Source tissue in Drosophila melanogaster: neuron (present in an active form in postmitotic neurons) [Chatterjee 2008]; neuron [Fernius 2017]
Subunits in Drosophila melanogaster: x * 180000, isoform TTBK1, SDS-PAGE [Fernius 2017]; x * 180000, isoform TTBK2, SDS-PAGE [Fernius 2017]; x * 200000, isoform MARK1, SDS-PAGE [Fernius 2017]
Names used in Drosophila melanogaster: protein kinase shaggy [Bourouis 1990]; zeste-white3 [Siegfried 1990, Siegfried 1992]; glycogen synthase kinase-3beta [Chatterjee 2008]; GSK-3beta [Chatterjee 2008]; MARK1 [Fernius 2017]; Tau tubulin binding kinase1 [Fernius 2017]; Tau tubulin binding kinase2 [Fernius 2017]; Tau-kinase [Fernius 2017]; TTBK1 [Fernius 2017]; TTBK2 [Fernius 2017]

Protein in Arabidopsis thaliana: ASK6 (Q39010), ASK9 (Q39012), ASK10 (Q39019) [Theologis 2000]; ASK1 (P43288) [Tabata 2000]; ASK7 (Q39011), ASK8 (Q96287) [Mayer 1999]; ASK2 (O23145), ASK3 (P43289) [Salanoubat 2000]; ASK2 (O23145) [Tichtinsky 1998, Tavares 2000]; ASK1 (P43288), ASK3 (P43289) [Bianchi 1994]; ASK3 (P43289), ASK7 (Q39011), ASK8 (Q96287) [Dornelas 1998]; ASK6 (Q39010) [Lin 1999]; ASK10 (Q39019) [Jonak 1995]
Natural substrates and products in Arabidopsis thaliana: AtK-1 kinase is involved in reproduction-specific processes [Theologis 2000]
Cloning in Arabidopsis thaliana: isolation of cDNA [Tichtinsky 1998]; expression in Escherichia coli [Bianchi 1994]
Names used in Arabidopsis thaliana: shaggy-related protein kinase iota [Theologis 2000]; shaggy-related protein kinase kappa [Theologis 2000, Jonak 1995]; shaggy-related protein kinase alpha [Tabata 2000, Bianchi 1994]; shaggy-related protein kinase eta [Mayer 1999, Dornelas 1998]; shaggy-related protein kinase theta [Mayer 1999, Dornelas 1998]; shaggy-related protein kinase beta [Salanoubat 2000, Tichtinsky 1998, Tavares 2000]; shaggy-related protein kinase gamma [Salanoubat 2000, Bianchi 1994, Dornelas 1998]; SHAGGY-related protein kinase [Dornelas 1998]; shaggy-related protein kinase delta [Lin 1999]; AtK-1 [Jonak 1995]

Protein in Oryctolagus cuniculus: studied in [Suzuki 2009, McCulloch 2009]
Substrates and products in Oryctolagus cuniculus: ATP + protein tau -> ADP + protein tau phosphate (protein tau primed by CK1 functions as an effective phosphate acceptor for GSK-3beta) [Suzuki 2009]; ATP + beta-catenin -> ADP + phosphorylated beta-catenin [McCulloch 2009]; ATP + RRRPASVPPSPSLSRHSpSHQRR -> ADP + ? [McCulloch 2009]
Cofactors in Oryctolagus cuniculus: ATP [Suzuki 2009, McCulloch 2009]
Activators (+) in Oryctolagus cuniculus: cholesterol 3-sulfate (potent stimulator for the GSK-3beta-mediated phosphorylation of tau protein (about 10fold stimulation in the presence of 0.003 mM)) [Suzuki 2009]; D-galactosylceramide-3-O-sulfate (potent stimulator for the GSK-3beta-mediated phosphorylation of tau protein (about 11fold stimulation in the presence of 0.003 mM)) [Suzuki 2009]; syndapin 1 (highly stimulates the GSK-3beta-mediated phosphorylation of protein tau (about 4.3fold stimulation in the presence of 0.003 mM)) [Suzuki 2009]
Inhibitors (-) in Oryctolagus cuniculus: protein tau-associated novel protein kinase Cepsilon suppresses the GSK-3beta-mediated phosphorylation of protein tau through the phosphorylation of GSK-3beta by the kinase in vitro [Suzuki 2009]; carteriosulfonic acid A (low micromolar inhibitor of GSK-3beta) [McCulloch 2009]; carteriosulfonic acid B (low micromolar inhibitor of GSK-3beta) [McCulloch 2009]; carteriosulfonic acid C (low micromolar inhibitor of GSK-3beta) [McCulloch 2009]; desacyl-carteriosulfonic acid shows no GSK-3beta inhibitory activity at concentrations up to 0.05 mM [McCulloch 2009]
IC50 in Oryctolagus cuniculus: 0.0068 mM for carteriosulfonic acid B (at 37°C) [McCulloch 2009]; 0.0068 mM for carteriosulfonic acid C (at 37°C) [McCulloch 2009]; 0.0125 mM for carteriosulfonic acid A (at 37°C) [McCulloch 2009]
Function in Oryctolagus cuniculus: physiological function (the GSK-3beta-mediated high phosphorylation of protein tau induces synapse loss and neuronal death) [Suzuki 2009]
Source tissue in Oryctolagus cuniculus: muscle [Suzuki 2009]
Names used in Oryctolagus cuniculus: glycogen synthase kinase-3beta [Suzuki 2009, McCulloch 2009]; GSK-3beta [Suzuki 2009, McCulloch 2009]

Protein in Leishmania donovani: studied in [Xingi 2009]
Substrates and products in Leishmania donovani: ATP + axin -> ADP + phosphorylated axin [Xingi 2009]; ATP + casein -> ADP + phosphorylated casein [Xingi 2009]; ATP + mammalian histone H1 -> ADP + phosphorylated mammalian histone H1 [Xingi 2009]; ATP + myelin basic protein -> ADP + phosphorylated myelin basic protein [Xingi 2009]; ATP + YRRAAVPPSPSLSRHSSPHQSpEDEEE -> ADP + ? [Xingi 2009]
Cofactors in Leishmania donovani: ATP [Xingi 2009]
Inhibitors (-) in Leishmania donovani: 6-bromo-5-methylindirubin-3'-oxime (potent inhibitor) [Xingi 2009]; 6-bromo-indirubin-3'-acetoxime (potent inhibitor) [Xingi 2009]; 6-bromo-indirubin-3'-oxime (potent inhibitor) [Xingi 2009]; not inhibited by indirubin, indirubin-3'-oxime, 5-bromo-indirubin, 5-aminoindirubin-3'-oxime, 6-bromo-indirubin, 6-bromo-N-methyl-indirubin-3'-oxime, 6-bromo-N-methyl-indirubin-3'-acetoxime, 6-bromo-indirubin-3'diethyl phosphatoxime, indirubin-3'-methoxime, 6-bromo-5-nitroindirubin, 6-bromo-5-nitroindirubin-3'-oxime, and 6-bromo-5-methylindirubin [Xingi 2009]
Source tissue in Leishmania donovani: amastigote [Xingi 2009]; promastigote [Xingi 2009]
Molecular weight in Leishmania donovani: 47000 Da (SDS-PAGE) [Xingi 2009]
Names used in Leishmania donovani: glycogen synthase kinase-3 [Xingi 2009]; GSK-3 [Xingi 2009]; GSK-3beta (isoform) [Xingi 2009]

Protein in Saccharomyces cerevisiae: MCK1 (P21965) [Maurer 1995, Maftahi 1995, Shero 1991, Neigeborn 1991, Dailey 1990]; RIM11 (P38615) [Zhan 2000, Puziss 1994, Bowdish 1994, Bianchi 1993]; MRK1 (P50873) [Hardy 1995]
Natural substrates and products in Saccharomyces cerevisiae: enzyme is involved in the induction of meiosis [Maurer 1995]; MCK1 encodes a positive regulator of meiosis and spore formation. MCK1 is required in vegetative cells for basal IME1 expression, it is also required for efficient ascus maturation. MCK1 plays a role in governing centromere function during vegetative growth as well as sporulation [Neigeborn 1991]; MDS1 is not essential during normal vegetative growth but appears to be required for meiosis [Puziss 1994]
Substrates and products in Saccharomyces cerevisiae: ATP + protein -> ADP + phosphoprotein (autophosphorylation at Tyr and Ser) [Dailey 1990]
Post-translational modification in Saccharomyces cerevisiae: phosphoprotein (regulation of Rim11 by Tyr phosphorylation during sporulation. Rim11 is phosphorylated on Tyr199, and the Tyr phosphorylation is essential for its in vivo function) [Zhan 2000]
Names used in Saccharomyces cerevisiae: protein kinase MCK1 [Maurer 1995, Maftahi 1995, Shero 1991, Neigeborn 1991, Dailey 1990]; MCK1 [Shero 1991]; serine/threonine-protein kinase MDS1/RIM11 [Zhan 2000, Puziss 1994, Bowdish 1994, Bianchi 1993]; serine/threonine-protein kinase MRK1 [Hardy 1995]

Protein in Schmidtea mediterranea: studied in [Magley 2019]
Function in Schmidtea mediterranea: malfunction (disrupting expression of isoform TTBK-d results in loss of spermatozoa, but not spermatids. In the soma, isoform TTBK-d RNAi impairs the function of multiciliated epidermal cells in propelling planarian movement, as well as the osmoregulatory function of protonephridia. Decreased density and structural defects of motile cilia are observed in the epidermis) [Magley 2019]; physiological function (isoform TTBK-d is specifically required in postmeiotic regulation of spermatogenesis. Isoform TTBK-d is required for the structural integrity of planarian motile cilia and protonephridial units) [Magley 2019]
Source tissue in Schmidtea mediterranea: testis (preferred expression) [Magley 2019]
Names used in Schmidtea mediterranea: tau tubulin kinase [Magley 2019]; TTBK-a (isoform) [Magley 2019]; TTBK-b (isoform) [Magley 2019]; TTBK-c (isoform) [Magley 2019]; TTBK-d (isoform) [Magley 2019]; TTBK-e (isoform) [Magley 2019]; TTBK-f (isoform) [Magley 2019]

Protein in Drosophila sp. (in: flies): studied in [Blard 2006]
Substrates and products in Drosophila sp. (in: flies): ATP + protein tau -> ADP + protein tau phosphate (GSK-3beta-mediated hyperphosphorylated forms of tau are degradable by the proteasomal machinery) [Blard 2006]
Variants in Drosophila sp. (in: flies): A81T (kinase-null, dominant negative form of Shaggy, leads to the accumulation of hypophosphorylated high-molecular-weight human tau proteins in old transgenic flies. In young transgenic flies expression results in disappearance of monomeric hyperphosphorylated forms of human tau, concomitantly with the accumulation of monomeric hypophosphorylated forms of human tau) [Blard 2006]; S9A (constitutively active form of Shaggy, drastic upward mobility shift of all monomeric human tau proteins) [Blard 2006]
Cloning in Drosophila sp. (in: flies): coexpression of human tau with a constitutively active form or a dominant-negative form of Sgg [Blard 2006]
Application in Drosophila sp. (in: flies): model of tauopathy in which, depending on toxic challenges (e.g., oxidative stress, exposure to amyloid peptide, etc.), abnormal phosphorylation of tau by kinases distinct from GSK-3beta leads to progressive accumulation of hyperphosphorylated tau oligomers that are resistant to degradation. Sgg activity is required to prevent the accumulation of high-molecular-weight forms of human tau [Blard 2006]
Names used in Drosophila sp. (in: flies): glycogen synthase kinase-3beta [Blard 2006]; GSK-3beta [Blard 2006]; Sgg [Blard 2006]; shaggy/zeste white-3 [Blard 2006]

Protein in Xenopus laevis: studied in [Najafi 2009]
Substrates and products in Xenopus laevis: ATP + beta-catenin -> ADP + beta-catenin phosphate [Najafi 2009]; ATP + protein tau -> ADP + protein tau phosphate [Najafi 2009]
Cofactors in Xenopus laevis: ATP [Najafi 2009]
Inhibitors (-) in Xenopus laevis: AlF4- [Najafi 2009]; GTPgamma-S [Najafi 2009]; Galphaq protein inhibits GSK-3beta via activation of protein kinase C [Najafi 2009]
Source tissue in Xenopus laevis: oocyte [Najafi 2009]
Names used in Xenopus laevis: glycogen synthase kinase-3beta [Najafi 2009]; GSK-3beta [Najafi 2009]

Protein in Leishmania donovani LG13: studied in [Xingi 2009]
Substrates and products in Leishmania donovani LG13: ATP + axin -> ADP + phosphorylated axin [Xingi 2009]; ATP + casein -> ADP + phosphorylated casein [Xingi 2009]; ATP + mammalian histone H1 -> ADP + phosphorylated mammalian histone H1 [Xingi 2009]; ATP + myelin basic protein -> ADP + phosphorylated myelin basic protein [Xingi 2009]; ATP + YRRAAVPPSPSLSRHSSPHQSpEDEEE -> ADP + ? [Xingi 2009]

Protein in Bombyx mori: strains Guofu x Nongfong and P1 [Lin 2009]
Source tissue in Bombyx mori: egg [Lin 2009]
Post-translational modification in Bombyx mori: phosphoprotein (in diapause eggs, an abrupt decrease in phosphorylation of GSK-3beta is found with the onset of diapause, and phosphorylation level of GSK-3beta reaches a minimum level within 1 week after oviposition. Extracellular signal-regulated kinase phosphorylation is not involved in upstream signaling for GSK-3beta phosphorylation. Phosphorylated GSK-3beta is observed in yolk cells but not in embryos of eggs which are maintained at 5°C for 60 days) [Lin 2009]
Molecular weight in Bombyx mori: 47000 Da (SDS-PAGE) [Lin 2009]
Names used in Bombyx mori: glycogen synthase kinase-3beta [Lin 2009]; GSK-3beta [Lin 2009]

Protein in Rattus norvegicus Sprague-Dawley: Sprague-Dawley [Alvarez 1999]; Gsk3b (P18266) [Majd 2016]
Natural substrates and products in Rattus norvegicus Sprague-Dawley: ATP + protein tau -> ADP + protein tau phosphate [Alvarez 1999]; ATP + [tau-protein] -> ADP + O-phospho-[tau-protein] [Majd 2016]
Substrates and products in Rattus norvegicus Sprague-Dawley: ATP + [tau-protein] -> ADP + O-phospho-[tau-protein] (tau phosphorylation at GSK-3beta sensitive but AMPK insensitive residues Ser202/Thr205) [Majd 2016]

Protein in Brassica napus: O04160 [Tichtinsky 1998]
Cloning in Brassica napus: isolation of cDNA [Tichtinsky 1998]
Names used in Brassica napus: GSK-3/shaggy-like protein kinase [Tichtinsky 1998]; shaggy-related protein kinase theta [Tichtinsky 1998]

Protein in Dictyostelium discoideum: gskA (P51136) [Harwood 1995]
Natural substrates and products in Dictyostelium discoideum: enzyme regulates cell fate in Dictyostelium [Harwood 1995]
Substrates and products in Dictyostelium discoideum: ATP + glycogen synthase -> ADP + phosphorylated glycogen synthase [Harwood 1995]
Names used in Dictyostelium discoideum: glycogen synthase kinase-3 homolog [Harwood 1995]

Protein in Medicago sativa: MSK-1 (P51137), MSK-2 (P51138), MSK-3 (P51139) [Pay 1993]
Names used in Medicago sativa: glycogen synthase kinase-3 homolog MsK-1 [Pay 1993]; glycogen synthase kinase-3 homolog MsK-2 [Pay 1993]; glycogen synthase kinase-3 homolog MsK-3 [Pay 1993]

Protein in Schizosaccharomyces pombe: gsk3 (Q10452) [Wood 2002, Plyte 1996]
Post-translational modification in Schizosaccharomyces pombe: phosphoprotein (autophosphorylation, phosphorylation on a conserved tyrosine residue is required for efficient activity. Phosphorylated at a Ser225 is likely to inhibit its function) [Plyte 1996]
Names used in Schizosaccharomyces pombe: protein kinase skp1 [Wood 2002, Plyte 1996]

Protein in Nicotiana tabacum: NTK-1 (Q40518) [Einzenberger 1995]
Names used in Nicotiana tabacum: NtK-4 [Einzenberger 1995]; shaggy-related protein kinase NtK-1 [Einzenberger 1995]

Protein in Mus musculus C57BL6: Prkaa1 (Q5EG47) [Domise 2016]
Natural substrates and products in Mus musculus C57BL6: ATP + [tau-protein] -> ADP + O-phospho-[tau-protein] (AMPK is one of the main tau kinase phosphorylating tau at the epitopes Ser262/356 and Thr231 at basal conditions in neurons) [Domise 2016]
Substrates and products in Mus musculus C57BL6: ATP + [tau-protein] -> ADP + O-phospho-[tau-protein] (AMPK phosphorylate tau in vitro at several epitopes including Thr231, Ser262/356, Ser396, Ser409 and Ser422, whereas Ser199, Ser202, Ser235, Ser400, and Ser404 are not phosphorylated by AMPK) [Domise 2016]

Protein in Rattus norvegicus Wistar: Wistar [Takahashi 1995a, Tomizawa 2001]
Natural substrates and products in Rattus norvegicus Wistar: ATP + protein tau -> ADP + protein tau phosphate [Takahashi 1995a, Tomizawa 2001]

Protein in Mus musculus C57BL/6Njcl: C57BL/6Njcl mice [Fujio 2007]
Substrates and products in Mus musculus C57BL/6Njcl: ATP + protein tau -> ADP + protein tau phosphate (phosphorylation at Ser9) [Fujio 2007]

Protein in Mus musculus C57BL/6: Gsk3a (Q2NL51), Gsk3b (Q9WV60) [Koehler 2013]
Natural substrates and products in Mus musculus C57BL/6: ATP + [tau-protein] -> ADP + O-phospho-[tau-protein] [Koehler 2013]

References:
[Theologis 2000] Theologis, A.; Ecker, J.R.; Palm, C.J.; et al. Sequence and analysis of chromosome 1 of the plant Arabidopsis thaliana (2000), Nature, 408, 816-820.
[Adams 2000] Adams, M.D.; Celniker, S.E.; Holt, R.A.; Evans, C.A.; Gocayne, J.D.; et al. The genome sequence of Drosophila melanogaster (2000), Science, 287, 2185-2195.
[Tabata 2000] Tabata, S.; Kaneko, T.; Nakamura, Y.; Kotani, H.; Kato, T.; et al. Sequence and analysis of chromosome 5 of the plant Arabidopsis thaliana (2000), Nature, 408, 823-826.
[Wood 2002] Wood, V.; Gwilliam, R.; Rajandream, M.A.; Lyne, M.; Lyne, R.; et al. The genome sequence of Schizosaccharomyces pombe (2002), Nature, 415, 871-880.
[Mayer 1999] Mayer, K.; Schuller, C.; Wambutt, R.; Murphy, G.; et al. Sequence and analysis of chromosome 4 of the plant Arabidopsis thaliana (1999), Nature, 402, 769-777.
[Salanoubat 2000] Salanoubat, M.; Lemcke, K.; Rieger, M.; Ansorge, W.; Unseld, M.; et al. Sequence and analysis of chromosome 3 of the plant Arabidopsis thaliana (2000), Nature, 408, 820-822.
[Benos 2000] Benos, P.V.; Gatt, M.K.; Ashburner, M.; Murphy, L.; Harris, D.; et al. From sequence to chromosome: the tip of the X chromosome of D. melanogaster (2000), Science, 287, 2220-2222.
[Bourouis 1990] Bourouis, M.; Moore, P.; Ruel, L.; Grau, Y.; Heitzler, P.; Simpson, P. An early embryonic product of the gene shaggy encodes a serine/threonine protein kinase related to the CDC28/cdc2+ subfamily (1990), EMBO J., 9, 2877-2884.
[Hughes 1993] Hughes, K.; Nikolakaki, E.; Plyte, S.E.; Totty, N.F.; Woodgett, J.R. Modulation of the glycogen synthase kinase-3 family by tyrosine phosphorylation (1993), EMBO J., 12, 803-808.
[Peifer 1994] Peifer, M.; Pai, L.M.; Casey, M. Phosphorylation of the Drosophila adherens junction protein Armadillo: roles for wingless signal and zeste-white 3 kinase (1994), Dev. Biol., 166, 543-556.
[Ruel 1993] Ruel, L.; Pantesco, V.; Lutz, Y.; Simpson, P.; Bourouis, M. Functional significance of a family of protein kinases encoded at the shaggy locus in Drosophila (1993), EMBO J., 12, 1657-1669.
[Siegfried 1990] Siegfried, E.; Perkins, L.A.; Capaci, T.M.; Perrimon, N. Putative protein kinase product of the Drosophila segment-polarity gene zeste-white3 (1990), Nature, 345, 825-829.
[Siegfried 1992] Siegfried, E.; Chou, T.B.; Perrimon, N. wingless signaling acts through zeste-white 3, the Drosophila homolog of glycogen synthase kinase-3, to regulate engrailed and establish cell fate (1992), Cell, 71, 1167-1179.
[Tichtinsky 1998] Tichtinsky, G.; Tavares, R.; Takvorian, A.; Schwebel-Dugue, N.; Twell, D.; Kreis, M. An evolutionary conserved group of plant GSK-3/shaggy-like protein kinase genes preferentially expressed in developing pollen (1998), Biochim. Biophys. Acta, 1442, 261-273.
[Tavares 2000] Tavares, R.; Aubourg, S.; Lecharny, A.; Kreis, M. Organization and structural evolution of four multigene families in Arabidopsis thaliana: AtLCAD, AtLGT, AtMYST and AtHD-GL2 (2000), Plant Mol. Biol., 42, 703-717.
[Maurer 1995] Maurer, K.C.; Urbanus, J.H.; Planta, R.J. Sequence analysis of a 30 kb DNA segment from yeast chromosome XIV carrying a ribosomal protein gene cluster, the genes encoding a plasma membrane protein and a subunit of replication factor C, and a novel putative serine/threonine protein kinase gene (1995), Yeast, 11, 1303-1310.
[Maftahi 1995] Maftahi, M.; Nicaud, J.M.; Levesque, H.; Gaillardin, C. Sequencing analysis of a 24.7 kb fragment of yeast chromosome XIV identifies six known genes, a new member of the hexose transporter family and ten new open reading frames (1995), Yeast, 11, 1077-1085.
[Shero 1991] Shero, J.H.; Hieter, P. A suppressor of a centromere DNA mutation encodes a putative protein kinase (MCK1) (1991), Genes Dev., 5, 549-560.
[Neigeborn 1991] Neigeborn, L.; Mitchell, A.P. The yeast MCK1 gene encodes a protein kinase homolog that activates early meiotic gene expression (1991), Genes Dev., 5, 533-548.
[Dailey 1990] Dailey, D.; Schieven, G.L.; Lim, M.Y.; Marquardt, H.; Gilmore, T.; Thorner, J.; Martin, G.S. Novel yeast protein kinase (YPK1 gene product) is a 40-kilodalton phosphotyrosyl protein associated with protein-tyrosine kinase activity (1990), Mol. Cell. Biol., 10, 6244-6256.
[Zhan 2000] Zhan, X.L.; Hong, Y.; Zhu, T.; Mitchell, A.P.; Deschenes, R.J.; Guan, K.L. Essential functions of protein tyrosine phosphatases PTP2 and PTP3 and RIM11 tyrosine phosphorylation in Saccharomyces cerevisiae meiosis and sporulation (2000), Mol. Biol. Cell, 11, 663-676.
[Puziss 1994] Puziss, J.W.; Hardy, T.A.; Johnson, R.B.; Roach, P.J.; Hieter, P. MDS1, a dosage suppressor of an mck1 mutant, encodes a putative yeast homolog of glycogen synthase kinase 3 (1994), Mol. Cell. Biol., 14, 831-839.
[Bowdish 1994] Bowdish, K.S.; Yuan, H.E.; Mitchell, A.P. Analysis of RIM11, a yeast protein kinase that phosphorylates the meiotic activator IME1 (1994), Mol. Cell. Biol., 14, 7909-7919.
[Bianchi 1993] Bianchi, M.W.; Plyte, S.E.; Kreis, M.; Woodgett, J.R. A Saccharomyces cerevisiae protein-serine kinase related to mammalian glycogen synthase kinase-3 and the Drosophila melanogaster gene shaggy product (1993), Gene, 134, 51-56.
[Bianchi 1994] Bianchi, M.W.; Guivarc'h, D.; Thomas, M.; Woodgett, J.R.; Kreis, M. Arabidopsis homologs of the shaggy and GSK-3 protein kinases: molecular cloning and functional expression in Escherichia coli (1994), Mol. Gen. Genet., 242, 337-345.
[Dornelas 1998] Dornelas, M.C.; Lejeune, B.; Dron, M.; Kreis, M. The Arabidopsis SHAGGY-related protein kinase (ASK) gene family: structure, organization and evolution (1998), Gene, 212, 249-257.
[Hardy 1995] Hardy, T.A.; Wu, D.; Roach, P.J. Novel Saccharomyces cerevisiae gene, MRK1, encoding a putative protein kinase with similarity to mammalian glycogen synthase kinase-3 and Drosophila Zeste-White3/Shaggy (1995), Biochem. Biophys. Res. Commun., 208, 728-734.
[Harwood 1995] Harwood, A.J.; Plyte, S.E.; Woodgett, J.; Strutt, H.; Kay, R.R. Glycogen synthase kinase 3 regulates cell fate in Dictyostelium (1995), Cell, 80, 139-148.
[Pay 1993] Pay, A.; Jonak, C.; Bogre, L.; Meskiene, I.; Mairinger, T.; Szalay, A.; Heberle-Bors, E.; Hirt, H. The MsK family of alfalfa protein kinase genes encodes homologues of shaggy/glycogen synthase kinase-3 and shows differential expression patterns in plant organs and development (1993), Plant J., 3, 847-856.
[Plyte 1996] Plyte, S.E.; Feoktistova, A.; Burke, J.D.; Woodgett, J.R.; Gould, K.L. Schizosaccharomyces pombe skp1+ encodes a protein kinase related to mammalian glycogen synthase kinase 3 and complements a cdc14 cytokinesis mutant (1996), Mol. Cell. Biol., 16, 179-191.
[Lin 1999] Lin, X.; Kaul, S.; Rounsley, S.; Shea, T.P.; Benito, M.I.; Town, C.D.; Fujii, C.Y.; Mason, T.; Bowman, C.L.; Barnstead, M.; Feldblyum, T.V.; Buell, C.R.; Ketchum, K.A.; Lee, J.; Ronning, C.M.; Koo, H.L.; Moffat, K.S.; Cronin, L.A.; Shen, M.; Pai, G.; Van Aken, S.; Umayam, L.; Tallon, L.J.; Gill, J.E.; Venter, J.C.; et al. Sequence and analysis of chromosome 2 of the plant Arabidopsis thaliana (1999), Nature, 402, 761-768.
[Jonak 1995] Jonak, C.; Heberle-Bors, E.; Hirt, H. Inflorescence-specific expression of AtK-1, a novel Arabidopsis thaliana homologue of shaggy/glycogen synthase kinase-3 (1995), Plant Mol. Biol., 27, 217-221.
[Einzenberger 1995] Einzenberger, E.; Eller, N.; Heberle-Bors, E.; Vicente, O. Isolation and expression during pollen development of a tobacco cDNA clone encoding a protein kinase homologous to shaggy/glycogen synthase kinase-3 (1995), Biochim. Biophys. Acta, 1260, 315-319.
[Takahashi 1995a] Takahashi, M.; Tomizawa, K.; Ishiguro, K.; Takamatsu, M.; Fujita, S.C.; Imahori, K. Involvement of tau protein kinase I in paired helical filament-like phosphorylation of the juvenile tau in rat brain (1995), J. Neurochem., 64, 1759-1768.
[Alvarez 1999] Alvarez, A.; Toro, R.; Caceres, A.; Maccioni, R.B. Inhibition of tau phosphorylating protein kinase cdk5 prevents beta-amyloid-induced neuronal death (1999), FEBS Lett., 459, 421-426.
[Tomizawa 2001] Tomizawa, K.; Omori, A.; Ohtake, A.; Sato, K.; Takahashi, M. tau-Tubulin kinase phosphorylates tau at Ser-208 and Ser-210, sites found in paired helical filament-tau (2001), FEBS Lett., 492, 221-227.
[Blard 2006] Blard, O.; Frebourg, T.; Campion, D.; Lecourtois, M. Inhibition of proteasome and Shaggy/Glycogen synthase kinase-3beta kinase prevents clearance of phosphorylated tau in Drosophila (2006), J. Neurosci. Res., 84, 1107-1115.
[Fujio 2007] Fujio, J.; Hosono, H.; Ishiguro, K.; Ikegami, S.; Fujita, S.C. Tau phosphorylation in the mouse brain during aversive conditioning (2007), Neurochem. Int., 51, 200-208.
[Chatterjee 2008] Chatterjee, S.; Sang, T.K.; Lawless, G.M.; Jackson, G.R. Dissociation of tau toxicity and phosphorylation: Role of GSK-3beta, MARK, and Cdk5 in a Drosophila model (2008), Hum. Mol. Genet., 18, 164-177.
[Najafi 2009] Najafi, S.M. Activators of G proteins inhibit GSK-3beta and stabilize beta-catenin in Xenopus oocytes (2009), Biochem. Biophys. Res. Commun., 382, 365-369.
[Suzuki 2009] Suzuki, K.; Kawakami, F.; Sasaki, H.; Maruyama, H.; Ohtsuki, K. Biochemical characterization of tau protein and its associated syndapin 1 and protein kinase Cepsilon for their functional regulation in rat brain (2009), Biochim. Biophys. Acta, 1790, 188-197.
[Xingi 2009] Xingi, E.; Smirlis, D.; Myrianthopoulos, V.; Magiatis, P.; Grant, K.M.; Meijer, L.; Mikros, E.; Skaltsounis, A.L.; Soteriadou, K. 6-Br-5methylindirubin-3'oxime (5-Me-6-BIO) targeting the leishmanial glycogen synthase kinase-3 (GSK-3) short form affects cell-cycle progression and induces apoptosis-like death: exploitation of GSK-3 for treating leishmaniasis (2009), Int. J. Parasitol., 39, 1289-1303.
[Lin 2009] Lin, J.L.; Lin, P.L.; Gu, S.H. Phosphorylation of glycogen synthase kinase-3beta in relation to diapause processing in the silkworm, Bombyx mori (2009), J. Insect Physiol., 55, 593-598.
[McCulloch 2009] McCulloch, M.W.; Bugni, T.S.; Concepcion, G.P.; Coombs, G.S.; Harper, M.K.; Kaur, S.; Mangalindan, G.C.; Mutizwa, M.M.; Veltri, C.A.; Virshup, D.M.; Ireland, C.M. Carteriosulfonic acids A-C, GSK-3beta inhibitors from a Carteriospongia sp. (2009), J. Nat. Prod., 72, 1651-1656.
[Majd 2016] Majd, S.; Power, J.H.; Koblar, S.A.; Grantham, H.J. Early glycogen synthase kinase-3beta and protein phosphatase 2A independent tau dephosphorylation during global brain ischaemia and reperfusion following cardiac arrest and the role of the adenosine monophosphate kinase pathway (2016), Eur. J. Neurosci., 44, 1987-1997.
[Koehler 2013] Koehler, C.; Dinekov, M.; Goetz, J. Active glycogen synthase kinase-3 and tau pathology-related tyrosine phosphorylation in pR5 human tau transgenic mice (2013), Neurobiol. Aging, 34, 1369-1379.
[Domise 2016] Domise, M.; Didier, S.; Marinangeli, C.; Zhao, H.; Chandakkar, P.; Buee, L.; Viollet, B.; Davies, P.; Marambaud, P.; Vingtdeux, V. AMP-activated protein kinase modulates tau phosphorylation and tau pathology in vivo (2016), Sci. Rep., 6, 26758.
[Fernius 2017] Fernius, J.; Starkenberg, A.; Pokrzywa, M.; Thor, S. Human TTBK1, TTBK2 and MARK1 kinase toxicity in Drosophila melanogaster is exacerbated by co-expression of human Tau (2017), Biol. Open, 6, 113-1023 .
[Magley 2019] Magley, R.A.; Rouhana, L. Tau tubulin kinase is required for spermatogenesis and development of motile cilia in planarian flatworms (2019), Mol. Biol. Cell, 30, 2155-2170 .